MNXR135318: S-Adenosyl-L-methionine:glucuronoxylan-D-glucuronate 4-O-methyltransferase

Reaction: S-adenosyl-L-homocysteine (MNXM1102167) + 4-O-methylglucuronoxylan (MNXM92984) = S-adenosyl-L-methionine (MNXM1363767) + Glucuronoxylan (MNXM739940)
Not balanced or not checked.
Compounds:
- S-adenosyl-L-homocysteine (MNXM1102167; chebi:57856), C14H20N6O5S, charge 0, SMILES NC1=NC=NC2=C1N=CN2[C@@H]1O[C@H](CSCC[C@H]([NH3+])C(=O)[O-])[C@@H](O)[C@H]1O
- 4-O-methylglucuronoxylan (MNXM92984; seedM:cpd12550)
- S-adenosyl-L-methionine (MNXM1363767; chebi:59789), C15H23N6O5S, charge 1, SMILES C[S+](CC[C@H]([NH3+])C(=O)[O-])C[C@H]1O[C@@H](N2C=NC3=C2N=CN=C3N)[C@H](O)[C@@H]1O
- Glucuronoxylan (MNXM739940; seedM:cpd12408)
EC numbers: 2.1.1.112 (glucuronoxylan 4-O-methyltransferase)

The same reaction in each source database:
- ModelSEED rxn06657 (S-Adenosyl-L-methionine:glucuronoxylan-D-glucuronate 4-O-methyltransferase; R04332; S-Adenosyl-L-methionine:glucuronoxylan-D-glucuronate): S-Adenosyl-L-methionine + Glucuronoxylan = S-Adenosyl-homocysteine + H+ + 4-O-methylglucuronoxylan
